A KEGG ortholog group

Pathways:
Ras signaling pathway (map04014)
Rap1 signaling pathway (map04015)
Calcium signaling pathway (map04020)
NF-kappa B signaling pathway (map04064)
Cell adhesion molecules (map04514)
Antigen processing and presentation (map04612)
Th1 and Th2 cell differentiation (map04658)
Th17 cell differentiation (map04659)
T cell receptor signaling pathway (map04660)
Intestinal immune network for IgA production (map04672)
Type I diabetes mellitus (map04940)
Yersinia infection (map05135)
Chagas disease (map05142)
Malaria (map05144)
Staphylococcus aureus infection (map05150)
Measles (map05162)
Human T-cell leukemia virus 1 infection (map05166)
Epstein-Barr virus infection (map05169)
Human immunodeficiency virus 1 infection (map05170)
Transcriptional misregulation in cancer (map05202)
PD-L1 expression and PD-1 checkpoint pathway in cancer (map05235)
Asthma (map05310)
Autoimmune thyroid disease (map05320)
Inflammatory bowel disease (map05321)
Systemic lupus erythematosus (map05322)
Rheumatoid arthritis (map05323)
Allograft rejection (map05330)
Graft-versus-host disease (map05332)
Viral myocarditis (map05416)

This ortholog is T-cell receptor beta chain V region.
KEGG ortholog K10785
Symbol: TRBV

Cross-references:
GO: 0042105

References:
Jackson AM and Krangel MS. Turning T-cell receptor beta recombination on and off: more questions than answers. Immunol Rev 209:129-41 (2006) doi:10.1111/j.0105-2896.2006.00342.x
Krangel MS. Mechanics of T cell receptor gene rearrangement. Curr Opin Immunol 21:133-9 (2009) doi:10.1016/j.coi.2009.03.009
